VIVIT peptide
Mus musculus, Comparative Toxicogenomics Database, MeSH C121611

Interactions in context:
- VIVIT peptide inhibits the reaction [Zymosan results in increased expression of EGR2 mRNA] (PMID 17312158)
- VIVIT peptide inhibits the reaction [Zymosan results in increased expression of EGR3 mRNA] (PMID 17312158)
- VIVIT peptide inhibits the reaction [Zymosan results in increased expression of IL10 protein] (PMID 17312158)
- VIVIT peptide inhibits the reaction [Zymosan results in increased expression of [IL12A protein binds to IL12B protein]] (PMID 17312158)
- VIVIT peptide inhibits the reaction [Zymosan results in increased expression of IL2 protein] (PMID 17312158)
